An enzyme

Reaction
  D-ribulose-1,5-bisphosphate + H2O = D-ribulose 1-phosphate + phosphate

Reactions in KEGG
  D-Ribulose 1,5-bisphosphate + H2O <=> D-Ribulose 1-phosphate + Orthophosphate (R13090)

Substrates
  D-ribulose-1,5-bisphosphate; H2O

Products
  D-ribulose 1-phosphate; phosphate

Pathways
  Glyoxylate and dicarboxylate metabolism (map00630)
  Metabolic pathways (map01100)

The enzyme described above: ribulose-1,5-bisphosphate 5-phosphatase
EC 3.1.3.109
Class: Hydrolases > Acting on ester bonds > Phosphoric-monoester hydrolases
Systematic name: D-ribulose-1,5-bisphosphate 5-phosphohydrolase
Also called: RuBP 5-phosphatase

Comment
  The enzyme, characterized from the halophilic archaeon Halopiger xanaduensis, participates in a non-carboxylating pentose bisphosphate pathway for nucleoside degradation, which is found in some halophilic archaea. The enzyme requires both monovalent and divalent ions for optimal activity.

Orthologs
  ribulose-1,5-bisphosphate 5-phosphatase (K26210)

History
  EC 3.1.3.109 created 2022

References
  Sato T et al. A non-carboxylating pentose bisphosphate pathway in halophilic archaea. Commun Biol 5:1290 (2022) PMID:36434094
